One subsystem of iAF1260b, a genome-scale metabolic model of Escherichia coli str. K-12 substr. MG1655: 134 reactions and 53 genes.
The model file names no subsystems; reactions are grouped by the subsystem or pathway that their identifiers have in BiGG, VMH, KEGG or MetaCyc, so a group may be only a fragment of its pathway.

1. 3-oxoacyl-[acyl-carrier-protein] reductase (n-C4:0), EC 1.1.1.100
   Acetoacetyl-ACP + H+ + NADPH <=> (3R)-3-Hydroxyacyl-[acyl-carrier protein] + NADP+  (cytosol)
   Genes: fabG

2. 3-hydroxyacyl-[acyl-carrier-protein] dehydratase (n-C4:0), EC 4.2.1.58
   (3R)-3-Hydroxyacyl-[acyl-carrier protein] => But-2-enoyl-[acyl-carrier protein] + H2O  (cytosol)
   Genes: fabA or fabZ

3. Enoyl-[acyl-carrier-protein] reductase (NADH) (n-C4:0), EC 2.3.1.-
   But-2-enoyl-[acyl-carrier protein] + H+ + NADH => Butyryl-ACP (n-C4:0ACP) + NAD+  (cytosol)
   Genes: fabI

4. 3-oxoacyl-[acyl-carrier-protein] synthase (n-C6:0), EC 2.3.1.86
   Butyryl-ACP (n-C4:0ACP) + H+ + Malonyl-[acyl-carrier protein] => 3-Oxohexanoyl-[acyl-carrier protein] + Acyl carrier protein + CO2  (cytosol)
   Genes: fabB or fabF

5. 3-oxoacyl-[acyl-carrier-protein] reductase (n-C6:0), EC 2.3.1.86, 2.3.1.-, 2.3.1.85, 1.1.1.100
   3-Oxohexanoyl-[acyl-carrier protein] + H+ + NADPH <=> (R)-3-Hydroxyhexanoyl-[acyl-carrier protein] + NADP+  (cytosol)
   Genes: fabG

6. 3-hydroxyacyl-[acyl-carrier-protein] dehydratase (n-C6:0), EC 2.3.1.85, 4.2.1.58, 2.3.1.86, 4.2.1.59, 2.3.1.-
   (R)-3-Hydroxyhexanoyl-[acyl-carrier protein] => H2O + Trans-Hex-2-enoyl-[acyl-carrier protein]  (cytosol)
   Genes: fabA or fabZ

7. Enoyl-[acyl-carrier-protein] reductase (NADH) (n-C6:0), EC 2.3.1.-
   H+ + NADH + Trans-Hex-2-enoyl-[acyl-carrier protein] => Hexanoyl-ACP (n-C6:0ACP) + NAD+  (cytosol)
   Genes: fabI

8. 3-oxoacyl-[acyl-carrier-protein] synthase (n-C8:0), EC 2.3.1.86
   H+ + Hexanoyl-ACP (n-C6:0ACP) + Malonyl-[acyl-carrier protein] => 3-Oxooctanoyl-[acyl-carrier protein] + Acyl carrier protein + CO2  (cytosol)
   Genes: fabB or fabF

9. 3-oxoacyl-[acyl-carrier-protein] reductase (n-C8:0), EC 2.3.1.86, 2.3.1.-, 2.3.1.85, 1.1.1.100
   3-Oxooctanoyl-[acyl-carrier protein] + H+ + NADPH <=> (R)-3-Hydroxyoctanoyl-[acyl-carrier protein] + NADP+  (cytosol)
   Genes: fabG

10. 3-hydroxyacyl-[acyl-carrier-protein] dehydratase (n-C8:0), EC 2.3.1.85, 4.2.1.58, 2.3.1.86, 4.2.1.61, 4.2.1.59, 2.3.1.-
   (R)-3-Hydroxyoctanoyl-[acyl-carrier protein] => H2O + Trans-Oct-2-enoyl-[acyl-carrier protein]  (cytosol)
   Genes: fabA or fabZ

11. Enoyl-[acyl-carrier-protein] reductase (NADH) (n-C8:0), EC 2.3.1.-
   H+ + NADH + Trans-Oct-2-enoyl-[acyl-carrier protein] => NAD+ + Octanoyl-ACP (n-C8:0ACP)  (cytosol)
   Genes: fabI

12. 3-oxoacyl-[acyl-carrier-protein] synthase (n-C10:0), EC 2.3.1.86
   H+ + Malonyl-[acyl-carrier protein] + Octanoyl-ACP (n-C8:0ACP) => 3-Oxodecanoyl-[acyl-carrier protein] + Acyl carrier protein + CO2  (cytosol)
   Genes: fabF or fabB

13. 3-oxoacyl-[acyl-carrier-protein] reductase (n-C10:0), EC 2.3.1.86, 2.3.1.-, 2.3.1.85, 1.1.1.100
   3-Oxodecanoyl-[acyl-carrier protein] + H+ + NADPH <=> (R)-3-Hydroxydecanoyl-[acyl-carrier protein] + NADP+  (cytosol)
   Genes: fabG

14. 3-hydroxyacyl-[acyl-carrier-protein] dehydratase (n-C10:0), EC 2.3.1.85, 4.2.1.58, 4.2.1.60, 2.3.1.86, 4.2.1.61, 4.2.1.59, 2.3.1.-
   (R)-3-Hydroxydecanoyl-[acyl-carrier protein] => H2O + Trans-Dec-2-enoyl-[acyl-carrier protein]  (cytosol)
   Genes: fabA or fabZ

15. Enoyl-[acyl-carrier-protein] reductase (NADH) (n-C10:0), EC 2.3.1.-
   H+ + NADH + Trans-Dec-2-enoyl-[acyl-carrier protein] => Decanoyl-ACP (n-C10:0ACP) + NAD+  (cytosol)
   Genes: fabI

16. 3-oxoacyl-[acyl-carrier-protein] synthase (n-C12:0), EC 2.3.1.86
   Decanoyl-ACP (n-C10:0ACP) + H+ + Malonyl-[acyl-carrier protein] => 3-Oxododecanoyl-[acyl-carrier protein] + Acyl carrier protein + CO2  (cytosol)
   Genes: fabF or fabB

17. 3-oxoacyl-[acyl-carrier-protein] reductase (n-C12:0), EC 2.3.1.86, 2.3.1.-, 2.3.1.85, 1.1.1.100
   3-Oxododecanoyl-[acyl-carrier protein] + H+ + NADPH <=> (R)-3-Hydroxydodecanoyl-[acyl-carrier protein] + NADP+  (cytosol)
   Genes: fabG

18. 3-hydroxyacyl-[acyl-carrier-protein] dehydratase (n-C12:0), EC 2.3.1.85, 4.2.1.58, 4.2.1.60, 2.3.1.86, 4.2.1.61, 4.2.1.59, 2.3.1.-
   (R)-3-Hydroxydodecanoyl-[acyl-carrier protein] => H2O + Trans-Dodec-2-enoyl-[acyl-carrier protein]  (cytosol)
   Genes: fabZ or fabA

19. Enoyl-[acyl-carrier-protein] reductase (NADH) (n-C12:0), EC 2.3.1.-
   H+ + NADH + Trans-Dodec-2-enoyl-[acyl-carrier protein] => Dodecanoyl-ACP (n-C12:0ACP) + NAD+  (cytosol)
   Genes: fabI

20. 3-oxoacyl-[acyl-carrier-protein] synthase (n-C14:0), EC 2.3.1.86
   Dodecanoyl-ACP (n-C12:0ACP) + H+ + Malonyl-[acyl-carrier protein] => 3-Oxotetradecanoyl-[acyl-carrier protein] + Acyl carrier protein + CO2  (cytosol)
   Genes: fabB or fabF

21. 3-oxoacyl-[acyl-carrier-protein] reductase (n-C14:0), EC 2.3.1.86, 2.3.1.-, 2.3.1.85, 1.1.1.100
   3-Oxotetradecanoyl-[acyl-carrier protein] + H+ + NADPH <=> (R)-3-Hydroxytetradecanoyl-[acyl-carrier protein] + NADP+  (cytosol)
   Genes: fabG

22. 3-hydroxyacyl-[acyl-carrier-protein] dehydratase (n-C14:0), EC 2.3.1.85, 2.3.1.86, 4.2.1.61, 4.2.1.59, 2.3.1.-
   (R)-3-Hydroxytetradecanoyl-[acyl-carrier protein] => H2O + Trans-Tetradec-2-enoyl-[acyl-carrier protein]  (cytosol)
   Genes: fabZ or fabA

23. Enoyl-[acyl-carrier-protein] reductase (NADH) (n-C14:0), EC 2.3.1.-
   H+ + NADH + Trans-Tetradec-2-enoyl-[acyl-carrier protein] => Myristoyl-ACP (n-C14:0ACP) + NAD+  (cytosol)
   Genes: fabI

24. 3-oxoacyl-[acyl-carrier-protein] synthase (n-C16:0), EC 2.3.1.86
   H+ + Malonyl-[acyl-carrier protein] + Myristoyl-ACP (n-C14:0ACP) => 3-Oxohexadecanoyl-[acyl-carrier protein] + Acyl carrier protein + CO2  (cytosol)
   Genes: fabF or fabB

25. 3-oxoacyl-[acyl-carrier-protein] reductase (n-C16:0), EC 2.3.1.86, 2.3.1.-, 2.3.1.85, 1.1.1.100
   3-Oxohexadecanoyl-[acyl-carrier protein] + H+ + NADPH <=> R-3-hydroxypalmitoyl-[acyl-carrier protein] + NADP+  (cytosol)
   Genes: fabG

26. 3-hydroxyacyl-[acyl-carrier-protein] dehydratase (n-C16:0), EC 2.3.1.85, 2.3.1.86, 4.2.1.61, 4.2.1.59, 2.3.1.-
   R-3-hydroxypalmitoyl-[acyl-carrier protein] => H2O + Trans-Hexadec-2-enoyl-[acyl-carrier protein]  (cytosol)
   Genes: fabA or fabZ

27. Enoyl-[acyl-carrier-protein] reductase (NADH) (n-C16:0), EC 1.3.1.9
   H+ + NADH + Trans-Hexadec-2-enoyl-[acyl-carrier protein] => NAD+ + Palmitoyl-ACP (n-C16:0ACP)  (cytosol)
   Genes: fabI

28. 3-oxoacyl-[acyl-carrier-protein] synthase (n-C18:0), EC 2.3.1.41
   H+ + Malonyl-[acyl-carrier protein] + Palmitoyl-ACP (n-C16:0ACP) => 3-Oxooctadecanoyl-[acyl-carrier protein] + Acyl carrier protein + CO2  (cytosol)
   Genes: fabB or fabF

29. 3-oxoacyl-[acyl-carrier-protein] reductase (n-C18:0), EC 1.1.1.100
   3-Oxooctadecanoyl-[acyl-carrier protein] + H+ + NADPH <=> (R)-3-Hydroxyoctadecanoyl-[acyl-carrier protein] + NADP+  (cytosol)
   Genes: fabG

30. 3-hydroxyacyl-[acyl-carrier-protein] dehydratase (n-C18:0), EC 4.2.1.61, 4.2.1.-, 2.3.1.-
   (R)-3-Hydroxyoctadecanoyl-[acyl-carrier protein] => H2O + Trans-octadec-2-enoyl-[acyl-carrier protein]  (cytosol)
   Genes: fabZ or fabA

31. Enoyl-[acyl-carrier-protein] reductase (NADH) (n-C18:0), EC 1.3.1.9
   H+ + NADH + Trans-octadec-2-enoyl-[acyl-carrier protein] => NAD+ + Octadecanoyl-ACP (n-C18:0ACP)  (cytosol)
   Genes: fabI

32. Enoyl-[acyl-carrier-protein] reductase (NADPH) (n-C18:0), EC 1.3.1.10
   H+ + NADPH + Trans-octadec-2-enoyl-[acyl-carrier protein] => NADP+ + Octadecanoyl-ACP (n-C18:0ACP)  (cytosol)
   Genes: fabI

33. Acyl-[acyl-carrier-protein] synthetase (n-C14:0), EC 6.2.1.20
   Acyl carrier protein + ATP + Tetradecanoate (n-C14:0) => AMP + Myristoyl-ACP (n-C14:0ACP) + Diphosphate  (cytosol)
   Genes: acpP and aas

34. Fatty-acyl-ACP hydrolase, EC 3.1.2.14
   H2O + Myristoyl-ACP (n-C14:0ACP) => Acyl carrier protein + H+ + Tetradecanoate (n-C14:0)  (cytosol)
   Genes: acpH

35. Acyl-[acyl-carrier-protein] synthetase  (n-C14:1), EC 6.2.1.20
   Acyl carrier protein + ATP + Tetradecenoate (n-C14:1) => AMP + Diphosphate + Cis-tetradec-7-enoyl-[acyl-carrier protein] (n-C14:1)  (cytosol)
   Genes: aas and acpP

36. 3-oxoacyl-[acyl-carrier-protein] synthase (n-C16:1), EC 2.3.1.41
   H+ + Malonyl-[acyl-carrier protein] + Cis-tetradec-7-enoyl-[acyl-carrier protein] (n-C14:1) => 3-oxo-cis-palm-9-eoyl-[acyl-carrier protein] + Acyl carrier protein + CO2  (cytosol)
   Genes: fabB

37. 3-oxoacyl-[acyl-carrier-protein] reductase (n-C16:1), EC 1.1.1.100
   3-oxo-cis-palm-9-eoyl-[acyl-carrier protein] + H+ + NADPH => (R)-3-hydroxy-cis-palm-9-eoyl-[acyl-carrier protein] + NADP+  (cytosol)
   Genes: fabG

38. 3-hydroxyacyl-[acyl-carrier-protein] dehydratase (n-C16:1), EC 4.2.1.61
   (R)-3-hydroxy-cis-palm-9-eoyl-[acyl-carrier protein] => H2O + Trans-3-cis-9-palmitoleoyl-[acyl-carrier protein]  (cytosol)
   Genes: fabZ or fabA

39. Enoyl-[acyl-carrier-protein] reductase (NADH) (n-C16:1), EC 1.3.1.9
   H+ + NADH + Trans-3-cis-9-palmitoleoyl-[acyl-carrier protein] => Cis-hexadec-9-enoyl-[acyl-carrier protein] (n-C16:1) + NAD+  (cytosol)
   Genes: fabI

40. 3-oxoacyl-[acyl-carrier-protein] synthase (n-C18:1), EC 2.3.1.179
   H+ + Cis-hexadec-9-enoyl-[acyl-carrier protein] (n-C16:1) + Malonyl-[acyl-carrier protein] => 3-oxo-cis-vacc-11-enoyl-[acyl-carrier protein] + Acyl carrier protein + CO2  (cytosol)
   Genes: fabF

41. 3-oxoacyl-[acyl-carrier-protein] reductase (n-C18:1), EC 1.1.1.100
   3-oxo-cis-vacc-11-enoyl-[acyl-carrier protein] + H+ + NADPH => (R)-3-hydroxy-cis-vacc-11-enoyl-[acyl-carrier protein] + NADP+  (cytosol)
   Genes: fabG

42. 3-hydroxyacyl-[acyl-carrier-protein] dehydratase (n-C18:1), EC 4.2.1.61
   (R)-3-hydroxy-cis-vacc-11-enoyl-[acyl-carrier protein] => H2O + Trans-3-cis-11-vacceoyl-[acyl-carrier protein]  (cytosol)
   Genes: fabZ or fabA

43. Enoyl-[acyl-carrier-protein] reductase (NADH) (n-C18:1), EC 1.3.1.9
   H+ + NADH + Trans-3-cis-11-vacceoyl-[acyl-carrier protein] => NAD+ + Cis-octadec-11-enoyl-[acyl-carrier protein] (n-C18:1)  (cytosol)
   Genes: fabI

44. Enoyl-[acyl-carrier-protein] reductase (NADPH) (n-C18:1), EC 1.3.1.10
   H+ + NADPH + Trans-3-cis-11-vacceoyl-[acyl-carrier protein] => NADP+ + Cis-octadec-11-enoyl-[acyl-carrier protein] (n-C18:1)  (cytosol)
   Genes: fabI

45. Acyl-[acyl-carrier-protein] synthetase  (n-C16:0), EC 6.2.1.20
   Acyl carrier protein + ATP + Hexadecanoate (n-C16:0) => AMP + Palmitoyl-ACP (n-C16:0ACP) + Diphosphate  (cytosol)
   Genes: aas and acpP

46. Fatty-acyl-ACP hydrolase, EC 3.1.2.14
   H2O + Palmitoyl-ACP (n-C16:0ACP) => Acyl carrier protein + H+ + Hexadecanoate (n-C16:0)  (cytosol)
   Genes: acpH

47. Acyl-[acyl-carrier-protein] synthetase  (n-C16:1)
   Acyl carrier protein + ATP + Hexadecenoate (n-C16:1) => AMP + Cis-hexadec-9-enoyl-[acyl-carrier protein] (n-C16:1) + Diphosphate  (cytosol)
   Genes: aas and acpP

48. Fatty-acyl-ACP hydrolase, EC 3.1.2.14
   H2O + Cis-hexadec-9-enoyl-[acyl-carrier protein] (n-C16:1) => Acyl carrier protein + H+ + Hexadecenoate (n-C16:1)  (cytosol)
   Genes: acpH

49. Acyl-[acyl-carrier-protein] synthetase  (n-C18:1)
   Acyl carrier protein + ATP + Octadecenoate (n-C18:1) => AMP + Cis-octadec-11-enoyl-[acyl-carrier protein] (n-C18:1) + Diphosphate  (cytosol)
   Genes: acpP and aas

50. Acyl-[acyl-carrier-protein] synthetase  (n-C18:0), EC 6.2.1.20
   Acyl carrier protein + ATP + Octadecanoate (n-C18:0) => AMP + Octadecanoyl-ACP (n-C18:0ACP) + Diphosphate  (cytosol)
   Genes: acpP and aas

51. Acyl-[acyl-carrier-protein] synthetase  (n-C12:0), EC 6.2.1.
   Acyl carrier protein + ATP + Dodecanoate (n-C12:0) => AMP + Dodecanoyl-ACP (n-C12:0ACP) + Diphosphate  (cytosol)
   Genes: aas and acpP

52. Fatty-acyl-ACP hydrolase, EC 3.1.2.21
   Dodecanoyl-ACP (n-C12:0ACP) + H2O => Acyl carrier protein + Dodecanoate (n-C12:0) + H+  (cytosol)
   Genes: acpH

53. Acyl-[acyl-carrier-protein] synthetase  (n-C10:0), EC 6.2.1.20
   Acyl carrier protein + ATP + Decanoate (n-C10:0) => AMP + Decanoyl-ACP (n-C10:0ACP) + Diphosphate  (cytosol)
   Genes: acpP and aas

54. Fatty-acyl-ACP hydrolase, EC 3.1.2.21
   Decanoyl-ACP (n-C10:0ACP) + H2O => Acyl carrier protein + Decanoate (n-C10:0) + H+  (cytosol)
   Genes: acpH

55. Acyl-[acyl-carrier-protein] synthetase  (n-C8:0), EC 6.2.1.
   Acyl carrier protein + ATP + Octanoate (n-C8:0) => AMP + Octanoyl-ACP (n-C8:0ACP) + Diphosphate  (cytosol)
   Genes: aas and acpP

56. Fatty-acyl-ACP hydrolase, EC 3.1.2.21
   H2O + Octanoyl-ACP (n-C8:0ACP) => Acyl carrier protein + H+ + Octanoate (n-C8:0)  (cytosol)
   Genes: acpH

57. Enoyl-[acyl-carrier-protein] reductase (NADPH) (n-C16:1), EC 1.3.1.10
   H+ + NADPH + Trans-3-cis-9-palmitoleoyl-[acyl-carrier protein] => Cis-hexadec-9-enoyl-[acyl-carrier protein] (n-C16:1) + NADP+  (cytosol)
   Genes: fabI

58. Fatty-acyl-ACP hydrolase, EC 3.1.2.14
   H2O + Cis-tetradec-7-enoyl-[acyl-carrier protein] (n-C14:1) => Acyl carrier protein + H+ + Tetradecenoate (n-C14:1)  (cytosol)
   Genes: acpH

59. Enoyl-[acyl-carrier-protein] reductase (NADPH) (n-C16:0), EC 1.3.1.10
   H+ + NADPH + Trans-Hexadec-2-enoyl-[acyl-carrier protein] => NADP+ + Palmitoyl-ACP (n-C16:0ACP)  (cytosol)
   Genes: fabI

60. Enoyl-[acyl-carrier-protein] reductase (NADPH) (n-C14:0), EC 2.3.1.86
   H+ + NADPH + Trans-Tetradec-2-enoyl-[acyl-carrier protein] => Myristoyl-ACP (n-C14:0ACP) + NADP+  (cytosol)
   Genes: fabI

61. Enoyl-[acyl-carrier-protein] reductase (NADPH) (n-C12:0), EC 2.3.1.86
   H+ + NADPH + Trans-Dodec-2-enoyl-[acyl-carrier protein] => Dodecanoyl-ACP (n-C12:0ACP) + NADP+  (cytosol)
   Genes: fabI

62. Enoyl-[acyl-carrier-protein] reductase (NADPH) (n-C10:0), EC 2.3.1.86
   H+ + NADPH + Trans-Dec-2-enoyl-[acyl-carrier protein] => Decanoyl-ACP (n-C10:0ACP) + NADP+  (cytosol)
   Genes: fabI

63. Trans-2-decenoyl-ACP isomerase
   Trans-Dec-2-enoyl-[acyl-carrier protein] <=> Cis-dec-3-enoyl-[acyl-carrier protein] (n-C10:1)  (cytosol)
   Genes: fabA

64. 3-oxoacyl-[acyl-carrier-protein] synthase (n-C12:1), EC 2.3.1.41
   Cis-dec-3-enoyl-[acyl-carrier protein] (n-C10:1) + H+ + Malonyl-[acyl-carrier protein] => 3-oxo-cis-dodec-5-enoyl-[acyl-carrier protein] + Acyl carrier protein + CO2  (cytosol)
   Genes: fabB

65. 3-oxoacyl-[acyl-carrier-protein] reductase (n-C12:1), EC 1.1.1.100
   3-oxo-cis-dodec-5-enoyl-[acyl-carrier protein] + H+ + NADPH => (R)-3-hydroxy-cis-dodec-5-enoyl-[acyl-carrier protein] + NADP+  (cytosol)
   Genes: fabG

66. 3-hydroxyacyl-[acyl-carrier-protein] dehydratase (n-C12:1), EC 4.2.1.61
   (R)-3-hydroxy-cis-dodec-5-enoyl-[acyl-carrier protein] => H2O + Trans-3-cis-5-dodecenoyl-[acyl-carrier protein]  (cytosol)
   Genes: fabA or fabZ

67. Enoyl-[acyl-carrier-protein] reductase (NADH) (n-C12:1), EC 1.3.1.9
   H+ + NADH + Trans-3-cis-5-dodecenoyl-[acyl-carrier protein] => Cis-dodec-5-enoyl-[acyl-carrier protein] (n-C12:1) + NAD+  (cytosol)
   Genes: fabI

68. 3-oxoacyl-[acyl-carrier-protein] synthase (n-C14:1), EC 2.3.1.41
   Cis-dodec-5-enoyl-[acyl-carrier protein] (n-C12:1) + H+ + Malonyl-[acyl-carrier protein] => 3-oxo-cis-myristol-7-eoyl-[acyl-carrier protein] + Acyl carrier protein + CO2  (cytosol)
   Genes: fabB

69. 3-oxoacyl-[acyl-carrier-protein] reductase (n-C14:1), EC 1.1.1.100
   3-oxo-cis-myristol-7-eoyl-[acyl-carrier protein] + H+ + NADPH => (R)-3-hydroxy-cis-myristol-7-eoyl-[acyl-carrier protein] + NADP+  (cytosol)
   Genes: fabG

70. 3-hydroxyacyl-[acyl-carrier-protein] dehydratase (n-C14:1), EC 4.2.1.61
   (R)-3-hydroxy-cis-myristol-7-eoyl-[acyl-carrier protein] => H2O + Trans-3-cis-7-myristoleoyl-[acyl-carrier protein]  (cytosol)
   Genes: fabA or fabZ

71. Enoyl-[acyl-carrier-protein] reductase (NADH) (n-C14:1), EC 1.3.1.9
   H+ + NADH + Trans-3-cis-7-myristoleoyl-[acyl-carrier protein] => NAD+ + Cis-tetradec-7-enoyl-[acyl-carrier protein] (n-C14:1)  (cytosol)
   Genes: fabI

72. Enoyl-[acyl-carrier-protein] reductase (NADPH) (n-C14:1), EC 1.3.1.10
   H+ + NADPH + Trans-3-cis-7-myristoleoyl-[acyl-carrier protein] => NADP+ + Cis-tetradec-7-enoyl-[acyl-carrier protein] (n-C14:1)  (cytosol)
   Genes: fabI

73. Enoyl-[acyl-carrier-protein] reductase (NADPH) (n-C12:1), EC 1.3.1.10
   H+ + NADPH + Trans-3-cis-5-dodecenoyl-[acyl-carrier protein] => Cis-dodec-5-enoyl-[acyl-carrier protein] (n-C12:1) + NADP+  (cytosol)
   Genes: fabI

74. Enoyl-[acyl-carrier-protein] reductase (NADPH) (n-C8:0), EC 2.3.1.86
   H+ + NADPH + Trans-Oct-2-enoyl-[acyl-carrier protein] => NADP+ + Octanoyl-ACP (n-C8:0ACP)  (cytosol)
   Genes: fabI

75. Enoyl-[acyl-carrier-protein] reductase (NADPH) (n-C6:0), EC 2.3.1.86
   H+ + NADPH + Trans-Hex-2-enoyl-[acyl-carrier protein] => Hexanoyl-ACP (n-C6:0ACP) + NADP+  (cytosol)
   Genes: fabI

76. Enoyl-[acyl-carrier-protein] reductase (NADPH) (n-C4:0), EC 2.3.1.86
   But-2-enoyl-[acyl-carrier protein] + H+ + NADPH => Butyryl-ACP (n-C4:0ACP) + NADP+  (cytosol)
   Genes: fabI

77. D-alanine-D-alanine ligase (reversible), EC 6.3.2.4
   2 D-Alanine + ATP <=> ADP + D-Alanyl-D-alanine + H+ + Phosphate  (cytosol)
   Genes: ddlB or ddlA

78. UDP-N-acetylmuramoyl-L-alanyl-D-glutamyl-meso-2,6-diaminopimeloyl-D-alanyl-D-alanine synthetase, EC 6.3.2.10
   D-Alanyl-D-alanine + ATP + UDP-N-acetylmuramoyl-L-alanyl-D-gamma-glutamyl-meso-2,6-diaminopimelate => ADP + H+ + Phosphate + UDP-N-acetylmuramoyl-L-alanyl-D-glutamyl-meso-2,6-diaminopimeloyl-D-alanyl-D-alanine  (cytosol)
   Genes: murF

79. Phospho-N-acetylmuramoyl-pentapeptide-transferase (meso-2,6-diaminopimelate), EC 2.7.8.13
   Undecaprenyl phosphate + UDP-N-acetylmuramoyl-L-alanyl-D-glutamyl-meso-2,6-diaminopimeloyl-D-alanyl-D-alanine => Undecaprenyl-diphospho-N-acetylmuramoyl-L-alanyl-D-glutamyl-meso-2,6-diaminopimeloyl-D-alanyl-D-alanine + UMP  (cytosol)
   Genes: mraY

80. UDP-N-acetylglucosamine-N-acetylmuramyl-(pentapeptide)pyrophosphoryl-undecaprenol N-acetylglucosamine transferase, EC 2.4.1.227
   UDP-N-acetyl-D-glucosamine + Undecaprenyl-diphospho-N-acetylmuramoyl-L-alanyl-D-glutamyl-meso-2,6-diaminopimeloyl-D-alanyl-D-alanine => H+ + Undecaprenyl-diphospho-N-acetylmuramoyl-(N-acetylglucosamine)-L-ala-D-glu-meso-2,6-diaminopimeloyl-D-ala-D-ala + UDP  (cytosol)
   Genes: murG

81. Ethanolamine ammonia-lyase, EC 4.3.1.7
   Ethanolamine => Acetaldehyde + Ammonium  (cytosol)
   Genes: eutC and eutB

82. Fatty-acid-CoA ligase (decanoate transport via vectoral Co-A coupling)
   ATP [cytosol] + CoA [cytosol] + Decanoate (n-C10:0) [periplasm] + H+ [periplasm] => AMP [cytosol] + Decanoyl-CoA (n-C10:0CoA) [cytosol] + H+ [cytosol] + Diphosphate [cytosol]
   Genes: fadK or fadD

83. Fatty-acid-CoA thioesterase (decanoate), EC 3.1.2.2
   Decanoyl-CoA (n-C10:0CoA) + H2O => CoA + Decanoate (n-C10:0) + H+  (cytosol)
   Genes: tesB

84. Fatty-acid-CoA ligase (dodecanoate transport via vectoral Co-A coupling)
   ATP [cytosol] + CoA [cytosol] + Dodecanoate (n-C12:0) [periplasm] + H+ [periplasm] => AMP [cytosol] + Dodecanoyl-CoA (n-C12:0CoA) [cytosol] + H+ [cytosol] + Diphosphate [cytosol]
   Genes: fadD or fadK

85. Fatty-acid-CoA thioesterase (dodecanoate), EC 3.1.2.2
   Dodecanoyl-CoA (n-C12:0CoA) + H2O => CoA + Dodecanoate (n-C12:0) + H+  (cytosol)
   Genes: tesB

86. Fatty-acid-CoA ligase (tetradecanoate transport via vectoral Co-A coupling)
   ATP [cytosol] + CoA [cytosol] + H+ [periplasm] + Tetradecanoate (n-C14:0) [periplasm] => AMP [cytosol] + H+ [cytosol] + Diphosphate [cytosol] + Tetradecanoyl-CoA (n-C14:0CoA) [cytosol]
   Genes: fadD or fadK

87. Fatty-acid-CoA thioesterase (tetradecanoate), EC 3.1.2.2
   H2O + Tetradecanoyl-CoA (n-C14:0CoA) => CoA + H+ + Tetradecanoate (n-C14:0)  (cytosol)
   Genes: tesB

88. Fatty-acid-CoA ligase (tetradecenoate transport via vectoral Co-A coupling)
   ATP [cytosol] + CoA [cytosol] + H+ [periplasm] + Tetradecenoate (n-C14:1) [periplasm] => AMP [cytosol] + H+ [cytosol] + Diphosphate [cytosol] + Tetradecenoyl-CoA (n-C14:1CoA) [cytosol]
   Genes: fadK or fadD

89. Fatty-acid-CoA thioesterase (tetradecenoate)
   H2O + Tetradecenoyl-CoA (n-C14:1CoA) => CoA + H+ + Tetradecenoate (n-C14:1)  (cytosol)
   Genes: tesB

90. Fatty-acid-CoA ligase (hexadecanoate transport via vectoral Co-A coupling)
   ATP [cytosol] + CoA [cytosol] + H+ [periplasm] + Hexadecanoate (n-C16:0) [periplasm] => AMP [cytosol] + H+ [cytosol] + Palmitoyl-CoA (n-C16:0CoA) [cytosol] + Diphosphate [cytosol]
   Genes: fadK or fadD

91. Fatty-acid-CoA thioesterase (hexadecanoate), EC 3.1.2.22, 3.1.2.2
   H2O + Palmitoyl-CoA (n-C16:0CoA) => CoA + H+ + Hexadecanoate (n-C16:0)  (cytosol)
   Genes: tesB

92. Fatty-acid-CoA ligase (hexadecenoate transport via vectoral Co-A coupling)
   ATP [cytosol] + CoA [cytosol] + H+ [periplasm] + Hexadecenoate (n-C16:1) [periplasm] => AMP [cytosol] + H+ [cytosol] + Hexadecenoyl-CoA (n-C16:1CoA) [cytosol] + Diphosphate [cytosol]
   Genes: fadK or fadD

93. Fatty-acid-CoA thioesterase (hexadecenoate)
   H2O + Hexadecenoyl-CoA (n-C16:1CoA) => CoA + H+ + Hexadecenoate (n-C16:1)  (cytosol)
   Genes: tesB

94. Fatty-acid-CoA ligase (octadecanoate transport via vectoral Co-A coupling)
   ATP [cytosol] + CoA [cytosol] + H+ [periplasm] + Octadecanoate (n-C18:0) [periplasm] => AMP [cytosol] + H+ [cytosol] + Diphosphate [cytosol] + Stearoyl-CoA (n-C18:0CoA) [cytosol]
   Genes: fadD or fadK

95. Fatty-acid-CoA thioesterase (octadecanoate), EC 3.1.2.2
   H2O + Stearoyl-CoA (n-C18:0CoA) => CoA + H+ + Octadecanoate (n-C18:0)  (cytosol)
   Genes: tesB

96. Fatty-acid-CoA ligase (octadecenoate transport via vectoral Co-A coupling)
   ATP [cytosol] + CoA [cytosol] + H+ [periplasm] + Octadecenoate (n-C18:1) [periplasm] => AMP [cytosol] + H+ [cytosol] + Octadecenoyl-CoA (n-C18:1CoA) [cytosol] + Diphosphate [cytosol]
   Genes: fadD or fadK

97. Fatty-acid-CoA thioesterase (octadecenoate)
   H2O + Octadecenoyl-CoA (n-C18:1CoA) => CoA + H+ + Octadecenoate (n-C18:1)  (cytosol)
   Genes: tesB

98. Fatty-acid-CoA ligase (hexanoate transport via vectoral Co-A coupling)
   ATP [cytosol] + CoA [cytosol] + H+ [periplasm] + Hexanoate (n-C6:0) [periplasm] => AMP [cytosol] + H+ [cytosol] + Hexanoyl-CoA (n-C6:0CoA) [cytosol] + Diphosphate [cytosol]
   Genes: fadK or fadD

99. Fatty-acid-CoA thioesterase (hexanoate)
   H2O + Hexanoyl-CoA (n-C6:0CoA) => CoA + H+ + Hexanoate (n-C6:0)  (cytosol)
   Genes: tesB

100. Fatty-acid-CoA ligase (octanoate transport via vectoral Co-A coupling)
   ATP [cytosol] + CoA [cytosol] + H+ [periplasm] + Octanoate (n-C8:0) [periplasm] => AMP [cytosol] + H+ [cytosol] + Octanoyl-CoA (n-C8:0CoA) [cytosol] + Diphosphate [cytosol]
   Genes: fadK or fadD

101. Fatty-acid-CoA thioesterase (octanoate)
   H2O + Octanoyl-CoA (n-C8:0CoA) => CoA + H+ + Octanoate (n-C8:0)  (cytosol)
   Genes: tesB

102. Glucosamine-1-phosphate N-acetyltransferase, EC 2.3.1.4, 2.3.1.157
   Acetyl-CoA + D-Glucosamine 1-phosphate => N-Acetyl-D-glucosamine 1-phosphate + CoA + H+  (cytosol)
   Genes: glmU

103. UDP-N-acetylglucosamine diphosphorylase, EC 2.7.7.23
   N-Acetyl-D-glucosamine 1-phosphate + H+ + UTP => Diphosphate + UDP-N-acetyl-D-glucosamine  (cytosol)
   Genes: glmU

104. UDP-N-acetylglucosamine:undecaprenylphosphate N-acetylglucosamine -1-phosphate transferase
   UDP-N-acetyl-D-glucosamine + Undecaprenyl phosphate => UMP + Undecaprenyl diphospho N-acetyl-glucosamine  (cytosol)
   Genes: wecA

105. UDP-N-acetyl-D-mannosaminuronic acid transferase, EC 2.4.1.180
   UDP-N-acetyl-D-mannosaminouronate + Undecaprenyl diphospho N-acetyl-glucosamine => H+ + UDP + Undecaprenyl-diphospho-N-acetylglucosamine-N-acetylmannosaminuronate  (cytosol)
   Genes: rffM

106. DTDP-N-4-acetamido-4,6-dideoxy-D-galactose transferase, EC 2.4.1.325
   DTDP-4-acetamido-4,6-dideoxy-D-galactose + Undecaprenyl-diphospho-N-acetylglucosamine-N-acetylmannosaminuronate => DTDP + H+ + Undecaprenyl-diphospho N-acetylglucosamine-N-acetylmannosaminuronate-N-acetamido-4,6-dideoxy-D-galactose  (cytosol)
   Genes: wecF

107. UDP-N-acetylglucosamine 2-epimerase, EC 5.1.3.14
   UDP-N-acetyl-D-glucosamine <=> UDP-N-acetyl-D-mannosamine  (cytosol)
   Genes: wecB

108. UDP-N-acetyl-D-mannosamine oxidoreductase, EC 1.1.1.336
   H2O + 2 NAD+ + UDP-N-acetyl-D-mannosamine => 3 H+ + 2 NADH + UDP-N-acetyl-D-mannosaminouronate  (cytosol)
   Genes: wecC

109. UDP-N-acetylglucosamine 1-carboxyvinyltransferase, EC 2.5.1.7
   Phosphoenolpyruvate + UDP-N-acetyl-D-glucosamine => Phosphate + UDP-N-acetyl-3-O-(1-carboxyvinyl)-D-glucosamine  (cytosol)
   Genes: murA

110. UDP-N-acetylenolpyruvoylglucosamine reductase, EC 1.3.1.98
   H+ + NADPH + UDP-N-acetyl-3-O-(1-carboxyvinyl)-D-glucosamine => NADP+ + UDP-N-acetylmuramate  (cytosol)
   Genes: murB

111. UDP-N-acetylmuramoyl-L-alanine synthetase, EC 6.3.2.8
   L-Alanine + ATP + UDP-N-acetylmuramate => ADP + H+ + Phosphate + UDP-N-acetylmuramoyl-L-alanine  (cytosol)
   Genes: murC

112. UDP-N-acetylmuramoyl-L-alanyl-D-glutamate synthetase, EC 6.3.2.9
   ATP + D-Glutamate + UDP-N-acetylmuramoyl-L-alanine => ADP + H+ + Phosphate + UDP-N-acetylmuramoyl-L-alanyl-D-glutamate  (cytosol)
   Genes: murD

113. UDP-N-acetylmuramoyl-L-alanyl-D-glutamyl-meso-2,6-diaminopimelate synthetase, EC 6.3.2.13
   Meso-2,6-Diaminoheptanedioate + ATP + UDP-N-acetylmuramoyl-L-alanyl-D-glutamate => ADP + H+ + Phosphate + UDP-N-acetylmuramoyl-L-alanyl-D-gamma-glutamyl-meso-2,6-diaminopimelate  (cytosol)
   Genes: murE

114. Glucose-1-phosphate thymidylyltransferase, EC 2.7.7.24
   DTTP + D-Glucose 1-phosphate + H+ => DTDPglucose + Diphosphate  (cytosol)
   Genes: rffH or rfbA

115. DTDPglucose 4,6-dehydratase, EC 4.2.1.46
   DTDPglucose => DTDP-4-dehydro-6-deoxy-D-glucose + H2O  (cytosol)
   Genes: rfbB or rffG

116. DTDP-4-amino-4,6-dideoxy-D-glucose transaminase, EC 2.6.1.59
   DTDP-4-dehydro-6-deoxy-D-glucose + L-Glutamate => 2-Oxoglutarate + DTDP-4-amino-4,6-dideoxy-D-galactose  (cytosol)
   Genes: wecE

117. DTDP-4-amino-4,6-dideoxy-D-glucose acetyltransferase, EC 2.3.1.210
   Acetyl-CoA + DTDP-4-amino-4,6-dideoxy-D-galactose => CoA + DTDP-4-acetamido-4,6-dideoxy-D-galactose + H+  (cytosol)
   Genes: rffC

118. DTDP-4-dehydrorhamnose 3,5-epimerase, EC 5.1.3.13
   DTDP-4-dehydro-6-deoxy-D-glucose => DTDP-4-dehydro-6-deoxy-L-mannose  (cytosol)
   Genes: rfbC

119. DTDP-4-dehydrorhamnose reductase, EC 1.1.1.133
   DTDP-4-dehydro-6-deoxy-L-mannose + H+ + NADPH => DTDP-L-rhamnose + NADP+  (cytosol)
   Genes: rfbD

120. UTP-glucose-1-phosphate uridylyltransferase (irreversible), EC 2.7.7.9, 2.7.7.64
   D-Glucose 1-phosphate + H+ + UTP => Diphosphate + UDPglucose  (cytosol)
   Genes: galU

121. UDPglucose 6-dehydrogenase, EC 1.1.1.22
   H2O + 2 NAD+ + UDPglucose => 3 H+ + 2 NADH + UDP-D-glucuronate  (cytosol)
   Genes: ugd

122. Glutamine-fructose-6-phosphate transaminase, EC 2.6.1.16
   D-Fructose 6-phosphate + L-Glutamine => D-Glucosamine 6-phosphate + L-Glutamate  (cytosol)
   Genes: glmS

123. Phosphoglucosamine mutase, EC 5.4.2.10
   D-Glucosamine 1-phosphate <=> D-Glucosamine 6-phosphate  (cytosol)
   Genes: glmM

124. Glutamate racemase, EC 5.1.1.3
   D-Glutamate <=> L-Glutamate  (cytosol)
   Genes: murI

125. Myo-inositol 1-phosphatase, EC 3.1.3.25
   H2O + 1D-myo-Inositol 1-phosphate => Myo-Inositol + Phosphate  (cytosol)
   Genes: suhB

126. Undecaprenyl-diphosphatase
   H2O + Undecaprenyl diphosphate => H+ + Phosphate + Undecaprenyl phosphate  (cytosol)
   Genes: bacA or ybjG or pgpB

127. Undecaprenyl-diphosphatase (periplasm)
   H2O + Undecaprenyl diphosphate => H+ + Phosphate + Undecaprenyl phosphate  (periplasm)
   Genes: pgpB or bacA or ybjG

128. UDPgalactopyranose mutase, EC 5.4.99.9
   UDPgalactose => UDP-D-galacto-1,4-furanose  (cytosol)
   Genes: glf

129. GDP-4-dehydro-6-deoxy-D-mannose epimerase, EC 5
   GDP-4-dehydro-6-deoxy-D-mannose => GDP-4-oxo-L-fucose  (cytosol)
   Genes: fcl

130. GDP-4-oxo-L-fucose reductase, EC 1.1.1.271
   GDP-4-oxo-L-fucose + H+ + NADPH => GDP-L-fucose + NADP+  (cytosol)
   Genes: fcl

131. GDP-mannose mannosyl hydrolase
   GDP-D-mannose + H2O => GDP + H+ + D-Mannose  (cytosol)
   Genes: gmm

132. GDP-mannose phyrophosphatase, EC 3.6.1.-, 3.6.1.21
   GDP-D-mannose + H2O => GMP + 2 H+ + D-Mannose 1-phosphate  (cytosol)
   Genes: nudK

133. Mannose-1-phosphate guanylyltransferase (GDP), EC 2.7.7.22
   GDP + H+ + D-Mannose 1-phosphate => GDP-D-mannose + Phosphate  (cytosol)
   Genes: cpsB

134. GDP-D-mannose dehydratase, EC 4.2.1.47
   GDP-D-mannose => GDP-4-dehydro-6-deoxy-D-mannose + H2O  (cytosol)
   Genes: gmd

Genes: fabA, fabZ, fabG, fabF, fabB, wecA, acpP, aas, wecF, ddlB, ddlA, rffM, fabI, eutC, eutB, acpH, tesB, fadK, fadD, glmU, rffH, rfbA, galU, fcl, gmm, nudK, glmS, murI, gmd, suhB, mraY, glmM, cpsB, murE, wecC, wecB, murA, murG, murD, murC, murB, bacA, ybjG, pgpB, glf, ugd, murF, rffC, wecE, rfbC, rfbD, rfbB, rffG

Subsystem: Cell Envelope Biosynthesis